MPHOSPH6: pathway-derived functional interactions
Reactome functional interaction network. Organism: Homo sapiens.

- MPHOSPH6 acts on [activation] LAS1L, NOL9, PELP1, SENP3, TEX10, WDR18.
- MPHOSPH6 acts on [catalysis] BMS1, DCAF13, DDX47, DDX49, DDX52, DHX37, EMG1, FBL, FCF1, HEATR1, IMP3, IMP4, KRR1, MPHOSPH10, NOC4L, NOL11, NOL6, NOP14, NOP56, NOP58, PDCD11, PWP2, RCL1, RPS14, RPS2, RPS6, RPS7, RPS9, RRP36, RRP7A, RRP9, SNU13, TBL3, UTP11, UTP14A, UTP15, UTP18, UTP20, UTP25, UTP3, UTP4, UTP6, WDR3, WDR36, WDR43, WDR46, WDR75.
- MPHOSPH6 is acted on by [activation, same complex, same reaction, shared input] MTREX.
- MPHOSPH6 is acted on by [activation, same complex, same reaction] EXOSC10.
- MPHOSPH6 is acted on by [activation, same complex] EXOSC5.
- MPHOSPH6 is functionally linked, without direction, to [same complex, same reaction] C1D, DIS3.
- MPHOSPH6 is functionally linked, without direction, to [same complex, shared input] NCBP1, NCBP2, PABPN1, PAPOLG, RBM26, RBM27, RBM7, SRRT, YTHDC1, YTHDC2, ZC3H18, ZC3H3, ZC3H4, ZCCHC8, ZFC3H1.
- MPHOSPH6 is functionally linked, without direction, to [same complex] EXOSC1, EXOSC2, EXOSC3, EXOSC4, EXOSC6, EXOSC7, EXOSC8, EXOSC9, TENT4A, TENT4B, ZCCHC7.
- MPHOSPH6 is functionally linked, without direction, to [same reaction] ERI1, ISG20L2.